Organism: Homo sapiens

Complexes listed under this subunit:
- [this subunit], SIKE1 [PDB; PDB:6akm]
- Far3p/Far7p/Far8p/Far9p/Far10p/Far11p complex: STRN, [this subunit], STRIP1, STRIP2 [Compleat; PMID 12588993]

Subunit: SLMAP